Hyperphenylalaninemia Due to Guanosine Triphosphate Cyclohydrolase Deficiency
Source: PathBank, through Pathway Commons. Organism: Homo sapiens.
The pairs below are inferred automatically from reactions and complexes. Any citations are for those, not for the pair itself.

Binary relations derived from the pathway's reactions:
Each of AKR1B1, CBR1 catalyses a step that precedes the step catalysed by SPR.
DHFR catalyses a step that precedes the step catalysed by CBR1, SPR.
GCH1 catalyses a step that precedes the step catalysed by PTS [PMID 2500984, 3536512, 7563095, 7663943, 8068008, 8137809 and 3 more].
GCHFR catalyses a step that precedes the step catalysed by PTS [PMID 3536512, 7563095, 7663943, 8068008, 8137809, 8307017 and 1 more].
PTS catalyses a step that precedes the step catalysed by AKR1B1, CBR1; SPR [PMID 1883349, 3536512, 7563095, 8137809, 8307017, 10531334 and 2 more].
SPR catalyses a step that precedes the step catalysed by DHFR [PMID 18511317, 19666465]; QDPR [PMID 7317032, 8304110].
5,6,7,8-tetrahydrobiopterin is consumed under control of DHFR, QDPR.
water is consumed under control of GCH1 [PMID 2500984, 7663943, 8068008]; GCHFR [PMID 7663943, 8068008].
Each of GTP, nucleoside 5'-triphoshate(3-), 2,5-diamino-6-ribosylamino-4(3H)pyrimidinone 5'-triphosphate is consumed under control of GCH1, GCHFR.
7,8-dihydroneopterin is consumed under control of CBR1, SPR.
6-lactoyl-5,6,7,8-tetrahydropterin is consumed under control of SPR [PMID 8304110].
dyspropterin is consumed under control of AKR1B1, CBR1; SPR [PMID 1883349, 10727395, 14729142].
1-hydroxy-2-Oxopropyl tetrahydropterin is consumed under control of SPR.
7,8-dihydroneopterin 3'-triphosphate is consumed under control of PTS.
5,6,7,8-tetrahydrobiopterin is used to produce 7,8-dihydrobiopterin, 7,8-dihydroneopterin.
Each of water, GTP is used to produce formic acid, nucleoside 5'-triphoshate(3-).
7,8-dihydroneopterin is used to produce DNA containing guanine, Sepiapterin.
6-lactoyl-5,6,7,8-tetrahydropterin is used to produce 5,6,7,8-tetrahydrobiopterin [PMID 1883349]; 1-hydroxy-2-Oxopropyl tetrahydropterin, Sepiapterin.
dyspropterin is used to produce 6-lactoyl-5,6,7,8-tetrahydropterin [PMID 1883349, 2511841]; 1-hydroxy-2-Oxopropyl tetrahydropterin.
1-hydroxy-2-Oxopropyl tetrahydropterin is used to produce 6-lactoyl-5,6,7,8-tetrahydropterin.
7,8-dihydroneopterin 3'-triphosphate is used to produce dyspropterin, triphosphoric acid.
nucleoside 5'-triphoshate(3-) is used to produce 2,5-diamino-6-ribosylamino-4(3H)pyrimidinone 5'-triphosphate, formic acid.
AKR1B1 controls production of 6-lactoyl-5,6,7,8-tetrahydropterin.
CBR1 controls production of 6-lactoyl-5,6,7,8-tetrahydropterin, Sepiapterin.
DHFR controls production of 7,8-dihydroneopterin.
Each of GCH1, GCHFR controls production of 2,5-diamino-6-ribosylamino-4(3H)pyrimidinone 5'-triphosphate, 7,8-dihydroneopterin 3'-triphosphate, formic acid, nucleoside 5'-triphoshate(3-).
PTS controls production of dyspropterin [PMID 3536512, 7563095, 8137809, 8307017, 10531334, 10727395]; triphosphoric acid.
QDPR controls production of 7,8-dihydrobiopterin.
SPR controls production of 5,6,7,8-tetrahydrobiopterin [PMID 1883349, 10727395, 14729142]; 1-hydroxy-2-Oxopropyl tetrahydropterin, 6-lactoyl-5,6,7,8-tetrahydropterin, Sepiapterin.
water reacts with GTP.
Found in complexes with one another: GCH1, GCHFR.

Genes (8): AKR1B1, CBR1, DHFR, GCH1, GCHFR, PTS, QDPR, SPR
Small molecules (15): 1-hydroxy-2-Oxopropyl tetrahydropterin; 2,5-diamino-6-ribosylamino-4(3H)pyrimidinone 5'-triphosphate; 5,6,7,8-tetrahydrobiopterin; 6-lactoyl-5,6,7,8-tetrahydropterin; 7,8-dihydrobiopterin; 7,8-dihydroneopterin; 7,8-dihydroneopterin 3'-triphosphate; DNA containing guanine; GTP; Sepiapterin; dyspropterin; formic acid; nucleoside 5'-triphoshate(3-); triphosphoric acid; water